Pathway figure: From Iron Metabolism to Ferroptosis: Pathologic Changes in Coronary Heart Disease
Paper: From Iron Metabolism to Ferroptosis: Pathologic Changes in Coronary Heart Disease. Xinbiao Fan, et al. Oxid Med Cell Longev. 2022;2022:6291889. PMC9385341, F2
Possible Homo sapiens genes, matched automatically to the figure's text: SLC3A2, GPX4, LPCAT3, LOX, NCOA4
Possible Mus musculus genes, matched automatically to the figure's text: Slc3a2, Gpx4, Lpcat3, Lox, Ncoa4

Caption: The regulatory mechanisms of ferroptosis in the pathological progression of CHD. There are three major independent regulatory pathways of ferroptosis: the System Xc-GSH-GPX4 axis, the GCH1-BH4 pathway, and the FSP1-CoQ-NADPH pathway. In addition, iron metabolism and lipid peroxidation are the main mechanisms. Abbreviations: PUFAs: polyunsaturated fatty acids; PUFA-PE: polyunsaturated fatty acid-phosphatidyl ethanolamine; ACSL4: acyl-CoA synthetase long-chain family member 4; LPCAT3: lysophosphatidylcholine acyltransferase 3; LOX: lipoxygenase; SLC7A11: subunit solute carrier family 7 member 11; SLC3A2: solute carrier family 3 member 2; Glu: glutamate; GSH: glutathione; GPX4: glutathione peroxidase 4; GTP: guanosine triphosphate; BH4: tetrahydrobiopterin; GCH1: guanosine triphosphate cyclohydrolase 1; FSP1: ferroptosis suppressor protein 1; NCOA4: nuclear receptor coactivator 4; NADPH: nicotinamide adenine dinucleotide phosphate; ROS: reactive oxygen species; FT: ferritin; LIP: labile iron pool; CoQ10: coenzyme Q10.
